Regulator: 1-methyl-5-[[2-[5-(trifluoromethyl)-1H-imidazol-2-yl]-4-pyridinyl]oxy]-N-[4-(trifluoromethyl)phenyl]-2-benzimidazolamine
Type: chemical
Organism: Homo sapiens
Identifier: CHEBI:91451

Targets:
1. 1-methyl-5-[[2-[5-(trifluoromethyl)-1H-imidazol-2-yl]-4-pyridinyl]oxy]-N-[4-(trifluoromethyl)phenyl]-2-benzimidazolamine (chemical) down-regulates the activity of BRAF by chemical inhibition. PMID 22037378
2. 1-methyl-5-[[2-[5-(trifluoromethyl)-1H-imidazol-2-yl]-4-pyridinyl]oxy]-N-[4-(trifluoromethyl)phenyl]-2-benzimidazolamine (chemical) down-regulates the activity of KDR by chemical inhibition. PMID 22037378
3. 1-methyl-5-[[2-[5-(trifluoromethyl)-1H-imidazol-2-yl]-4-pyridinyl]oxy]-N-[4-(trifluoromethyl)phenyl]-2-benzimidazolamine (chemical) down-regulates KDR by chemical inhibition. Other
4. 1-methyl-5-[[2-[5-(trifluoromethyl)-1H-imidazol-2-yl]-4-pyridinyl]oxy]-N-[4-(trifluoromethyl)phenyl]-2-benzimidazolamine (chemical) down-regulates RAF1 by chemical inhibition. Other